MNXR123019: RXN-9834.c

Reaction: 4-hydroxybenzoyl-acetate + ATP + CoA = diphosphate + 3-(4-hydroxyphenyl)-3-oxo-propanoyl-CoA + AMP
Mass and charge balanced.
Compounds:
- 4-hydroxybenzoyl-acetate (MNXM10195; metacycM:CPD-10599), C9H7O4, charge -1, SMILES O=C([O-])CC(=O)C1=CC=C(O)C=C1
- ATP (MNXM3; chebi:30616), C10H12N5O13P3, charge -4, SMILES NC1=NC=NC2=C1N=CN2[C@@H]1O[C@H](COP(=O)([O-])OP(=O)([O-])OP(=O)([O-])[O-])[C@@H](O)[C@H]1O
- CoA (MNXM727276; chebi:57287), C21H32N7O16P3S, charge -4, SMILES CC(C)(COP(=O)([O-])OP(=O)([O-])OC[C@H]1O[C@@H](N2C=NC3=C2N=CN=C3N)[C@H](O)[C@@H]1OP(=O)([O-])[O-])[C@@H](O)C(=O)NCCC(=O)NCCS
- diphosphate (MNXM11; chebi:33019), HO7P2, charge -3, SMILES [H]OP(=O)([O-])OP(=O)([O-])[O-]
- 3-(4-hydroxyphenyl)-3-oxo-propanoyl-CoA (MNXM6884; metacycM:CPD-10600), C30H38N7O19P3S, charge -4, SMILES CC(C)(COP(=O)([O-])OP(=O)([O-])OC[C@H]1O[C@@H](N2C=NC3=C2N=CN=C3N)[C@H](O)[C@@H]1OP(=O)([O-])[O-])[C@@H](O)C(=O)NCCC(=O)NCCSC(=O)CC(=O)C1=CC=C(O)C=C1
- AMP (MNXM728294; chebi:456215), C10H12N5O7P, charge -2, SMILES NC1=NC=NC2=C1N=CN2[C@@H]1O[C@H](COP(=O)([O-])[O-])[C@@H](O)[C@H]1O

The same reaction in each source database:
- MetaCyc RXN-9834: 4-hydroxybenzoyl-acetate + coenzyme A + ATP => 3-(4-hydroxyphenyl)-3-oxo-propanoyl-CoA + AMP + diphosphate
- ModelSEED rxn25873 (RXN-9834.c): ATP + CoA + 4-hydroxybenzoyl-acetate = PPi + AMP + H+ + 4-hydroxybenzoyl-acetyl-CoA
